Uimc1, ubiquitin interaction motif containing 1 (Mus musculus)
============================================================

Lipid-related gene in the LIPID MAPS Proteome Database (LMP004374). Gene ID 20184. UniProt Q5U5Q9.

Synonyms: 9430016E08Rik; D330018D10Rik; D630032M02Rik; RIP110; Rxrip110
Map Location: 13 13 B2
Function: Ubiquitin-binding protein that specifically recognizes and binds 'Lys-63'-linked ubiquitin. Plays a central role in the BRCA1-A complex by specifically binding 'Lys-63'-linked ubiquitinated histones H2A and H2AX at DNA lesions sites, leading to target the BRCA1-BARD1 heterodimer to sites of DNA damage at double-strand breaks (DSBs). The BRCA1-A complex also possesses deubiquitinase activity that specifically removes 'Lys-63'-linked ubiquitin on histones H2A and H2AX. Also weakly binds monoubiquitin but with much less affinity than 'Lys-63'-linked ubiquitin. May interact with monoubiquitinated histones H2A and H2B; the relevance of such results is however unclear in vivo. Does not bind Lys-48'-linked ubiquitin. May indirectly act as a transcriptional repressor by inhibiting the interaction of NR6A1 with the corepressor NCOR1 (By similarity). {ECO:0000250}.
Ptm: Phosphorylated upon DNA damage by ATM or ATR. {ECO:0000250}.
Ptm: Sumoylated. {ECO:0000250}.
Similarity: Belongs to the RAP80 family. {ECO:0000305}.
Similarity: Contains 2 UIM (ubiquitin-interacting motif) repeats. {ECO:0000255 PROSITE-ProRule:PRU00213}.
Subcellular Location: Nucleus {ECO:0000250}. Note=Localizes at sites of DNA damage at double-strand breaks (DSBs). {ECO:0000250}.
Subunit: Component of the BRCA1-A complex, at least composed of the BRCA1, BARD1, UIMC1/RAP80, FAM175A/Abraxas, BRCC3/BRCC36, BRE/BRCC45 and BABAM1/NBA1. In the BRCA1-A complex, interacts directly with FAM175A/Abraxas. Interacts with ESR1 and UBE2I (By similarity). Interacts with NR6A1 and TSP57. {ECO:0000250, ECO:0000269 PubMed:12954732, ECO:0000269 PubMed:7760852}.
GO function: histone binding (ISS); K63-linked polyubiquitin binding (ISS); retinoid X receptor binding (IDA)
GO process: double-strand break repair (ISS); G2 DNA damage checkpoint (ISS); histone H2A K63-linked deubiquitination (ISS); negative regulation of transcription, DNA-templated (ISS); positive regulation of DNA repair (ISS); response to ionizing radiation (ISS); transcription, DNA-templated (IEA)
GO component: BRCA1-A complex (ISS); nucleus (ISS)
Domains: Ubiquitin interacting motif